Curated chemical-gene interactions, Comparative Toxicogenomics Database
Organism: Gallus gallus

Interactions in context:
- the compound promotes the reaction [Acetylcholine results in increased activity of CHRNA7 protein] (PMID 16533908)

Compound: Strontium (MeSH D013324)
